Reaction: Hydroxylamine + Hexanoamide <-> NH3 + Hexanoylhydroxamic acid (SABIO-RK)

Rhodococcus sp.: amidase (EC 3.5.1.4). Source: Acyl transfer activity of an amidase from Rhodococcus sp. strain R312: formation of a wide range of hydroxamic acids (PMID 9687439).
  - Hexanoamide + Hydroxylamine => NH3 + Hexanoylhydroxamic acid; rate law Ping Pong Bi Bi; recombinant; pH 7, 22 °C; Km(Hydroxylamine) 0.536 M, concentration(Hydroxylamine) 0.5 M, kcat 333 s^-1, concentration(unknown compound) 0.00165 mg/ml, concentration(Hexanoamide) 0.1 M, Km(Hexanoamide) 0.0003 M